Possible Homo sapiens genes, matched automatically to the figure's text: MTOR, VEGFB, VEGFD, VEGFA, EIF2AK3, MAPK1, PGF, AKT3, AKT2, MAPK3, AKT1, VEGFC

Caption: Proposed mechanism for the inhibitory effects of ASP on the migration, invasion, and angiogenesis of HCC cells. Connector lines represent established pathways. Arrows indicate regulation by ASP treatment based on the experimental results. ASP, asparagus polysaccharide; HIF-1α, hypoxia-inducible factor 1 alpha; VEGF, vascular endothelial growth factor.
Paper: Asparagus Polysaccharide Suppresses the Migration, Invasion, and Angiogenesis of Hepatocellular Carcinoma Cells Partly by Targeting the HIF-1α/VEGF Signalling Pathway In Vitro. Wei Cheng, et al. Evid Based Complement Alternat Med. 2019;2019:3769879. PMC6556301, F7
Pathway figure: Proposed mechanism for the inhibitory effects of ASP on the migration, invasion, and angiogenesis of HCC cells
